Relations of Homo sapiens TRPM1 in Comparative Toxicogenomics Database, through Pathway Commons
Pathway Commons computed the links between genes from records about chemicals. Many just mean that two genes share a chemical or a treatment in the cited papers.

TRPM1 is affected by 4,4'-sulfonyldiphenol [PMID 31601247]; Aflatoxin B2 alpha [PMID 30157460]; CGP 52608 [PMID 28238834]; Manganese [PMID 17175027]; Resveratrol [PMID 23557933]; S-(1,2-dichlorovinyl)-L-cysteine [PMID 35811015]; aflatoxin B1 [PMID 27153756, 30157460]; benzo[a]pyrene [PMID 27901495]; benzo[e]pyrene [PMID 30157460]; bisphenol A [PMID 31601247]; cadmium atom [PMID 35301059]; fulvestrant [PMID 31601247]; manganese(II) chloride [PMID 17175027]; methapyrilene [PMID 30157460]; valproic acid [PMID 29154799].
TRPM1 is in a complex with RORA.